Automatic matches of the figure's words to Homo sapiens gene names (unchecked): ZEB1, TCF3, TAM, FAS

Caption: The niche for normal and cancer skin stem cells. The illustration delineates the distinguishing characteristics between niche factors supporting normal SSC and skin CSC. The intricate and heterogeneous nature of the skin CSC niche is depicted through five primary features. 1 Epidermal homeostasis is disrupted by the redistribution of integrins (α6β4 and α3β1), resulting in elevated suprabasal integrin levels, and dysregulated maturation of LM332, which presents as unprocessed LM332, remaining the LG4–5 domain and full length of the β3 chain, or its subunit γ2 fragments. The Notch signaling pathway can become dysfunctional, in which Notch is downregulated, leading to the release of its inhibitory effects on stem cell proliferation, thereby inducing skin tumorigenesis. However, Notch1 and its ligands, DLL1 and JAG1/2, are highly expressed in tumor cells during skin cancer metastasis. These opposing functions of Notch signaling may be associated with the ectopic presence of DLL1 in tumor cells, which are typically confined to the SSCs of the epidermal basal layer, and increased expression of JAG1/2. Additionally, alterations in the affinity of Notch1 receptor for its ligands could further contribute to this complexity. This may result from reduced LFNG expression, which reinforces DLL1-Notch cis-inhibition (indicated by the light grey arrow) and inhibits JAG-Notch cis-inhibition in the physiological SSC niche (indicated by the light grey line), in progressive tumors. 2 Disruption of basement membrane integrity occurs through uncoupling of integrin from unprocessed LM332, breakdown of cadherin-mediated adhesion during EMT, and impairment of collagen IV, possibly induced by MMPs or miRNA-135b. Elevated MMP activity is sustained by CSCs, dysfunctional ECM proteins, and malignant cellular compartments, including CAFs, TAMs and TANs. The enhanced stiffness of the dermal matrix prompts the aberrant expression of integrins, which contribute to sustaining the stemness of CSCs. 3 Factors secreted by CSCs and tumor-associated cells, particularly CAFs, TANs, and TAMs, include molecules like VEGF and MMPs, which promote angiogenesis. 4 The continuous conversion of fibroblasts, monocytes, and neutrophils into CAFs, TAMs, and TANs, respectively, is imperative for maintaining the CSC niche. Concurrently, factors secreted by CSCs, fibrous ECM, and hypoxic conditions perpetuate the malignant traits of fibroblasts, macrophages, and neutrophils. Additionally, the transition from E-cadherin to N-cadherin in adherens junctions, driven by the increased expression of SNAIL, SLUG, TWIST1, ZEB1/2, SIP1, and TCF3, as well as secreted factors from CSCs or tumor-associated cells like TGF-β, promotes metastasis and facilitates the recruitment of CAFs into the CSC niche. 5 The CSC niche sustains the survival of CSCs and tumor cells through multiple mechanisms. Cellular constituents within the CSC niche, including CAFs, TAMs, TANs, and Tregs, orchestrate an immunosuppressive TME, thereby inhibiting cytotoxic T cell function. Notably, soluble factors secreted by these immunosuppressive cells and CSCs, such as IL-10, CCL12, CXCR2 and IL-1β, promote Treg accumulation within the CSC niche and upregulate the expression of PD-1 and PD-L1 in both CSCs and tumor cells. CAFs can impair T cell function and increase T cell apoptosis by binding their FASL and PD-L1/2 to FAS and PD-1 receptors on T cells. CSCs further contribute to immune evasion by elevating PD-1 expression and downregulating MHC I/II expression on their surfaces. Endothelial cells (ECs) not only facilitate angiogenesis to nourish the CSC niche but also promote skin cancer metastasis through interactions with adhesive proteins on CSCs. SC, Stem cell; TA, Transamplifying cell; KC, Keratinocytes; CSC-TA, Cancer stem cell-transamplifying cell; CA; Cancer cell; SSC, skin stem cell; CSC, cancer stem cell; LM332, Laminin 332; LG4-5, Laminin globular 4-5; DLL1, Delta-like ligand 1; JAG1/2, Jagged1/2; LFNG, Lunatic Fringe; EMT, Epithelial-mesenchymal transition; MMP, Matrix metalloproteinase, ECM, Extracellular matrix; CAF, Cancer-associated Fibroblast; TAMs, Tumor-associated Macrophage; TANs, Tumor-associated Neutrophil; VEGF, Vascular Endothelial Growth Factor; SNAIL, Snail Family Transcriptional Repressor 1; SLUG, Snail Family Transcriptional Repressor 2; TWIST1, Twist family bHLH transcription factor 1; ZEB1/2, Zinc finger E-box binding homeobox 1/2; SIP1, Smad interacting protein 1; TCF3, Transcription factor 3, EC, Endothelial cell; Treg, Regulatory T cells; FAS, Fas cell surface death receptor,; FASL, FAS ligand; MHC I, Major Histocompatibility Complex 1; PD-1, Programmed Cell Death Protein 1; PD-L1, Programmed cell death ligand 1; IL-10, Interleukin 10; CCL12, C–C Motif Chemokine Ligand 12; CXCR2, C-X-C Motif Chemokine Receptor 2; VCAM, Vascular Cell Adhesion Molecule; E-cad, E-cadherin; N-cad, N-cadherin. Some figure components were created in BioRender. Pham, Q. (2025) https://BioRender.com/z83f047
Paper: Double-sided niche regulation in skin stem cell and cancer: mechanisms and clinical applications. Trang Thao Quoc Pham, et al. Mol Cancer. 2025;24(NA). PMC12093937, F1
Pathway figure: Niche for normal and cancer skin stem cells
